ModelSEED biochemistry: compounds

2-methylprop-1-ene (cpd35106): formula C4H8, charge 0, mass 56.107; SMILES C=C(C)C; InChIKey VQTUBCCKSQIDNK-UHFFFAOYSA-N; synonyms 2-methylpropene; isobutene; isobutylene; MetaCyc CPD-19009; reaction: NADH + O2 + H+ + 2-methylprop-1-ene => H2O + NAD + 1,2-epoxy-2-methylpropane (rxn46199)
(9E)-17-hydroxy-octadec-9-enoate (cpd35108): formula C18H33O3, charge -1, mass 297.457; SMILES CC(O)CCCCCC/C=C/CCCCCCCC(=O)[O-]; InChIKey UMIZOHMCQYCZRX-NSCUHMNNSA-M; synonyms (9E)-17-HOME; (9E)-17-hydroxy-octadecenoate; (9E)-17-hydroxy-octadecenoic acid; (9E)-17-hydroxyoctadec-9-enoate; 17-HOME(9E); MetaCyc CPD-14819
6-(D-threo-1,2-dihydroxypropyl)-pterin (cpd35109): formula C9H11N5O3, charge 0, mass 237.218; SMILES C[C@@H](O)[C@H](O)c1cnc2nc(N)[nH]c(=O)c2n1; InChIKey LHQIJBMDNUYRAM-CVYQJGLWSA-N; synonyms dictyopterin; MetaCyc CPD-15312
(+)-sesaminol 2-O-beta-D-glucosyl (1->2)-O-[beta-D-glucosyl (1->6)]-beta-D-glucoside (cpd35110): formula C38H48O22, charge 0, mass 856.784; SMILES OC[C@H]1O[C@@H](OC[C@H]2O[C@@H](Oc3cc4c(cc3[C@H]3OC[C@H]5[C@@H]3CO[C@@H]5c3ccc5c(c3)OCO5)OCO4)[C@H](O[C@@H]3O[C@H](CO)[C@@H](O)[C@H](O)[C@H]3O)[C@@H](O)[C@@H]2O)[C@H](O)[C@@H](O)[C@@H]1O; InChIKey IJZGFTCXUSMUHI-CMBLSTHZSA-N; MetaCyc CPD-14840; reaction: UDP-glucose + (+)-sesaminol 2-O-beta-D-gentiobioside <=> UDP + H+ + (+)-sesaminol 2-O-beta-D-glucosyl (1->2)-O-[beta-D-glucosyl (1->6)]-beta-D-glucoside (rxn47887)
dihydrotylosin (cpd35113): formula C46H80NO17, charge 1, mass 919.134; SMILES CC[C@H]1OC(=O)C[C@@H](O)[C@H](C)[C@@H](O[C@@H]2O[C@H](C)[C@@H](O[C@H]3C[C@@](C)(O)[C@@H](O)[C@H](C)O3)[C@H]([NH+](C)C)[C@H]2O)[C@@H](CCO)C[C@@H](C)C(=O)/C=C/C(C)=C/[C@@H]1CO[C@@H]1O[C@H](C)[C@@H](O)[C@@H](OC)[C@H]1OC; InChIKey QDAVFUSCCPXZTE-VMXQISHHSA-O; synonyms relomycin; tylosin D; MetaCyc CPD-15958; reaction: NADP + dihydrotylosin <=> NADPH + H+ + Tylosin (rxn43843)
2-demethyl-8-methylmenaquinone-8 (cpd35114): formula C51H72O2, charge 0, mass 717.129; SMILES CC(C)=CCC/C(C)=C/CC/C(C)=C/CC/C(C)=C/CC/C(C)=C/CC/C(C)=C/CC/C(C)=C/CC/C(C)=C/CC1=CC(=O)c2c(C)cccc2C1=O; InChIKey VAZGZNSTDVNWLR-AENDIINCSA-N; synonyms MDMK-8; MetaCyc CPD-19845; reaction: 2 S-Adenosyl-L-methionine + 2-Demethylmenaquinone 8 + Reduced-flavodoxins <=> S-Adenosyl-homocysteine + L-Methionine + 5'-Deoxyadenosine + Oxidized-flavodoxins + 2-demethyl-8-methylmenaquinone-8 (rxn41820)
MIPC-1 (C24) (cpd35115): formula C54H105NO16P, charge -1, mass 1055.394; SMILES CCCCCCCCCCCCCCCCCCCCCCCC(=O)N[C@@H](COP(=O)([O-])O[C@@H]1[C@H](O)[C@H](O)[C@@H](O)[C@H](O)[C@H]1O[C@@H]1O[C@H](CO)[C@@H](O)[C@H](O)[C@@H]1O)[C@H](O)CCCCCCCCCCCCCCC; InChIKey GZIVPMFXRVKOKZ-YYMTZJTJSA-M; synonyms MIPC-A (C24); Man-beta1-2-Ins-1-P-Cer(d18:0/24:0); mannosylinositol phosphorylceramide A (18:0/24:0); mannosylinositol phosphorylceramide A (C24); MetaCyc CPD-16387
GS-menadiol (cpd35116): formula C21H24N3O8S, charge -1; SMILES Cc1c(SC[C@H](NC(=O)CC[C@H]([NH3+])C(=O)[O-])C(=O)NCC(=O)[O-])c(O)c2ccccc2c1O; InChIKey AELCICNFWFTRPE-KBPBESRZSA-M; synonyms 3-(glutathion-S-yl)-2-methyl-1,4-naphthohydroquinone; MetaCyc CPD0-2515
2'-Deoxyguanosine 3'-(dihydrogen phosphate) (cpd35117): formula C10H12N5O7P, charge -2, mass 345.208; SMILES Nc1nc2c(ncn2[C@H]2C[C@H](OP(=O)([O-])[O-])[C@@H](CO)O2)c(=O)[nH]1; InChIKey QQMSZHORHNORLP-KVQBGUIXSA-L; synonyms 2'-Deoxyguanosine 3'-phosphate; 2'-deoxy-3'GMP; 2'-deoxyguanosine 3'-monophosphate; MetaCyc CPD-15390; reaction: H2O + 2'-Deoxyguanosine 3'-(dihydrogen phosphate) => Phosphate + Deoxyguanosine (rxn44660)
2-deoxyecdysone 22-phosphate (cpd35118): formula C27H43O8P, charge -2, mass 526.606; SMILES C[C@@H]([C@H]1CC[C@@]2(O)C3=CC(=O)[C@@H]4C[C@@H](O)CC[C@]4(C)[C@H]3CC[C@]12C)[C@@H](CCC(C)(C)O)OP(=O)([O-])[O-]; InChIKey AOKIBCRWTSJHIE-XNSSJAPWSA-L; MetaCyc CPD-15649; ChEBI 147386; reaction: H2O + 2-deoxyecdysone 22-phosphate => Phosphate + 2-Deoxyecdysone (rxn55492)
3-(N-morpholino)propanal (cpd35119): formula C7H13NO2, charge 0, mass 143.185; SMILES O=CCCN1CCOCC1; InChIKey BNWZAKSMZYYVBQ-UHFFFAOYSA-N; synonyms 3-morpholin-4-ylpropanal; 3-morpholinopropanal; MetaCyc CPD-16549; reaction: O2 + FMNH2 + MOPS => H2O + FMN + Sulfite + 3-(N-morpholino)propanal (rxn45854)
oryzalexin S (cpd35121): formula C20H32O2, charge 0, mass 304.472; SMILES CC1=C[C@@H]2CC[C@H]3C(C)(CO)C[C@H](O)C[C@]3(C)[C@@]23CC[C@@H]1C3; InChIKey OXKYBEZXRLIPKC-LMMYPSSLSA-N; MetaCyc CPD-16616
(R)-nephthenol (cpd35124): formula C20H34O, charge 0, mass 290.488; SMILES C/C1=C/CC/C(C)=C/C[C@H](C(C)(C)O)CC/C(C)=C\CC1; InChIKey ZJWQYSDAWSDJRA-XECYNXTNSA-N; synonyms 2-[(1R,3E,7E,11E)-4,8,12-trimethyltetradeca-3,7,11-trien-1-yl]propan-2-ol; MetaCyc CPD-16929; reaction: H2O + Geranylgeranyl diphosphate => PPi + (R)-nephthenol (rxn43862)
5-hydroxyuracil (cpd35125): formula C4H4N2O3, charge 0, mass 128.087; SMILES O=c1[nH]cc(O)c(=O)[nH]1; InChIKey OFJNVANOCZHTMW-UHFFFAOYSA-N; MetaCyc CPD-18017
core oligosaccharide (Thermomonas hydrothermalis) (cpd35126): formula C38H57GlO37P; MetaCyc CPD-21371
(E,E,E)-geranylgeranyl cysteine (cpd35127): formula C23H39NO2S, charge 0, mass 393.627; SMILES CC(C)=CCC/C(C)=C/CC/C(C)=C/CC/C(C)=C/CSC[C@H]([NH3+])C(=O)[O-]; InChIKey ZVHYBHXYDZELLD-REPDADMKSA-N; synonyms (E,E,E)-geranylgeranylcysteine; S-geranylgeranyl-L-cysteine; [(2E,6E,10E)-geranylgeranyl]-L-cysteine; all-trans-geranylgeranylcysteine; cysteine, S-(3,7,11,15-tetramethyl-2,6,10,14-hexadecatetraenyl)-, (E,E,E)-; cysteine, S-[(2E,6E,10E)-3,7,11,15-tetramethyl-2,6,10,14-hexadecatetraen-1-yl]-; MetaCyc CPD-20307; ChEBI 189554; reaction: H2O + O2 + (E,E,E)-geranylgeranyl cysteine => H2O2 + L-Cysteine + (2E,6E,10E)-geranylgeranial (rxn56915)
indanoyl isoleucine (cpd35129): formula C16H18NO4, charge -1, mass 288.322; SMILES CC[C@H](C)[C@H](NC(=O)c1cccc2c1CCC2=O)C(=O)[O-]; InChIKey IEEVIEIEZXHURO-XPTSAGLGSA-M; MetaCyc CPD-18753
Escherichia coli serotype O86 O-antigen (cpd35130): formula C34H58N2O25, charge 0, mass 894.831; SMILES CC(=O)N[C@@H]1[C@@H](O[C@H]2O[C@H](CO)[C@H](O)[C@H](O[C@@H]3O[C@H](CO)[C@H](O)[C@H](O[C@H]4O[C@H](CO)[C@H](O)[C@H](O)[C@H]4O)[C@H]3O[C@@H]3O[C@@H](C)[C@@H](O)[C@@H](O)[C@@H]3O)[C@H]2NC(C)=O)[C@@H](O)[C@@H](CO)O[C@@H]1O; InChIKey ZVNHTKRAGCIGNI-BGHKGWIJSA-N; synonyms Escherichia coli serotype O:86 O antigen repeat unit; alpha-D-Gal-(1->3)-(alpha-L-Fuc-(1->2))-beta-D-Gal-(1->3)-alpha-D-GalNAc-(1->3)-alpha-D-GalNAc; alpha-D-Gal-(1->3)-[alpha-L-Fuc-(1->2)]-beta-D-Gal-(1->3)-alpha-D-GalNAc-(1->3)-alpha-D-GalNAc; alpha-D-galactosyl-(1->3)-[alpha-L-fucosyl-(1->2)]-beta-D-galactosyl-(1->3)-N-acetyl-alpha-D-galactosaminyl-(1->3)-N-acetyl-alpha-D-galactosamine; MetaCyc CPD-21365
(2R)-(+)-2,5-dimethyl-4-methoxy-3(2H)-furanone (cpd35133): formula C7H10O3, charge 0, mass 142.154; SMILES COC1=C(C)O[C@H](C)C1=O; InChIKey SIMKGHMLPVDSJE-SCSAIBSYSA-N; synonyms (2R)-(+)-mesifurane; MetaCyc CPD-20127
8-C-glucosyl chrysin (cpd35134): formula C21H19O9, charge -1, mass 416.384; SMILES O=c1cc(-c2ccccc2)oc2c([C@@H]3O[C@H](CO)[C@@H](O)[C@H](O)[C@H]3O)c([O-])cc(O)c12; InChIKey PFJBHVURUOQVHW-VPRICQMDSA-M; synonyms chrysin 8-C-glucoside; MetaCyc CPD-15084; reaction: 1-phenyl-3-(3-C-glucosyl-2,4,6-trihydroxyphenyl)propane-1,3-dione <=> H2O + H+ + 8-C-glucosyl chrysin (rxn42686)
4'-S-hydroxy-alpha-ionylideneacetate (cpd35135): formula C15H21O3, charge -1, mass 249.329; SMILES CC1=C[C@@H](O)CC(C)(C)[C@H]1/C=C/C(C)=C\C(=O)[O-]; InChIKey IGUWZNQUMTWGPH-SNROVVRASA-M; synonyms 4'-S-hydroxy-alpha-ionylideneacetic acid; MetaCyc CPD-20092
baicalein 7-O-beta-D-glucoside (cpd35137): formula C21H19O10, charge -1, mass 432.383; SMILES O=c1cc(-c2ccccc2)oc2cc(O[C@@H]3O[C@H](CO)[C@@H](O)[C@H](O)[C@H]3O)c(O)c([O-])c12; InChIKey IPQKDIRUZHOIOM-IAAKTDFRSA-M; synonyms baicalein 7-O-glucoside; MetaCyc CPD-15176; reaction: UDP-glucose + Baicalein <=> UDP + H+ + baicalein 7-O-beta-D-glucoside (rxn43426)
N-acetyl-beta-L-fucosamine (cpd35139): formula C8H15NO5, charge 0, mass 205.21; SMILES CC(=O)N[C@H]1[C@H](O)[C@H](O)[C@H](C)O[C@@H]1O; InChIKey XOCCAGJZGBCJME-TZZNRFIBSA-N; MetaCyc CPD-15671
3-[(2E,4E)-4,6-dimethylocta-2,4-dienoyl]-1,4-dihydroxy-5-(4-hydroxyphenyl)pyridin-2(1H)-one (cpd35140): formula C21H22NO5, charge -1, mass 367.401; SMILES CCC(C)/C=C(C)/C=C/C(=O)c1c(O)c(-c2ccc(O)cc2)cn([O-])c1=O; InChIKey SCCTUCNNQMSPKE-QDPFKYGGSA-N; synonyms tenellin; MetaCyc CPD-17122; reaction: O2 + Reduced flavin + 3-[(2E,4E)-4,6-dimethyl-2,4-octadienoyl]-4-hydroxy-5-(4-hydroxyphenyl)-2(1H)-pyridinone <=> H2O + H+ + Flavin + 3-[(2E,4E)-4,6-dimethylocta-2,4-dienoyl]-1,4-dihydroxy-5-(4-hydroxyphenyl)pyridin-2(1H)-one (rxn45680)
GlcNAc-1,6-anhydro-MurNAc- (L-alanyl-gamma-D-glutamyl-meso-2,6-diaminopimelate) tripeptide (cpd35142): formula C34H51N6O19R, charge -2; SMILES *O[C@H]1[C@H](O)[C@@H](NC(C)=O)[C@H](O[C@@H]2C3COC(O3)[C@H](NC(C)=O)[C@H]2O[C@H](C)C(=O)N[C@@H](C)C(=O)N[C@H](CCC(=O)N[C@@H](CCC[C@@H]([NH3+])C(=O)[O-])C(=O)[O-])C(=O)[O-])O[C@@H]1CO; synonyms GlcNAc-1,6-anhydro-MurNAc-tripeptide; a mature peptidoglycan with (L-alanyl-gamma-D-glutamyl-meso-2,6-diaminopimelate) tripeptide; MetaCyc CPD-17987; reaction: a nascent peptidoglycan with (L-alanyl-gamma-D-glutamyl-meso-2,6-diaminopimelate) tripeptide <=> H+ + Bactoprenyl diphosphate + GlcNAc-1,6-anhydro-MurNAc- (L-alanyl-gamma-D-glutamyl-meso-2,6-diaminopimelate) tripeptide (rxn45789)
methyl beta-D-glucoside 6-phosphate (cpd35143): formula C7H13O9P, charge -2, mass 272.148; SMILES CO[C@@H]1O[C@H](COP(=O)([O-])[O-])[C@@H](O)[C@H](O)[C@H]1O; InChIKey RXYNVAYAPLNZFK-XUUWZHRGSA-L; MetaCyc CPD0-2499; reaction: H2O + methyl beta-D-glucoside 6-phosphate <=> Methanol + beta-D-Glucose 6-phosphate (rxn44614)
2-amino-6-hydroxyaminopurine (cpd35148): formula C5H7N6O, charge 1, mass 166.142; SMILES Nc1[nH]c2nc[nH]c2c(=NO)[nH+]1; InChIKey UJUHACUYECLPGK-UHFFFAOYSA-O; synonyms 2-amino-N(6)-hydroxyadenine; guanine oxime; MetaCyc CPD-15921
teleocidin B-3 (cpd35149): formula C28H41N3O2, charge 0, mass 451.651; SMILES C=C[C@]1(C)CC[C@@](C)(C(C)C)c2cc3c4c(c[nH]c4c21)C[C@@H](CO)NC(=O)[C@H](C(C)C)N3C; InChIKey PEYTUVXFLCCGCC-YYGVREGISA-N; MetaCyc CPD-18338
alpha-D-gulopyranose (cpd35150): formula C6H12O6, charge 0, mass 180.157; SMILES OC[C@H]1O[C@H](O)[C@H](O)[C@H](O)[C@H]1O; InChIKey WQZGKKKJIJFFOK-RXRWUWDJSA-N; synonyms alpha-D-gulose; MetaCyc CPD-15621
colistin A (cpd35151): formula C53H105N16O13, charge 5, mass 1174.512; SMILES CC[C@@H](C)CCCCC(=O)N[C@@H](CC[NH3+])C(=O)N[C@H](C(=O)N[C@@H](CC[NH3+])C(=O)N[C@H]1CCNC(=O)[C@H]([C@@H](C)O)NC(=O)[C@H](CC[NH3+])NC(=O)[C@H](CC[NH3+])NC(=O)[C@H](CC(C)C)NC(=O)[C@@H](CC(C)C)NC(=O)[C@H](CC[NH3+])NC1=O)[C@@H](C)O; InChIKey XDJYMJULXQKGMM-RVYUQJQSSA-S; synonyms polymyxin E1; MetaCyc CPD-16463
(4S,5Z,7E,9E,13Z,15E,17S,19Z)-4,11,17-trihydroxydocosa-5,7,9,13,15,19-hexaenoate (cpd35152): formula C22H31O5, charge -1, mass 375.484; SMILES CC/C=C\C[C@H](O)/C=C/C=C\C[C@@H](O)/C=C/C=C/C=C\[C@@H](O)CCC(=O)[O-]; InChIKey QBTJOLCUKWLTIC-UZAFJXHNSA-M; synonyms (4S,5Z,7E,9E,11R,13Z,15E,17S,19Z)-4,11,17-trihydroxydocosa-5,7,9,13,15,19-hexaenoate; 4S,11,17S- trihydroxy-5Z,7E,9E,13Z,15E,19Z-docosahexaenoate; 4S,11R,17S- trihydroxy-5Z,7E,9E,13Z,15E,19Z-docosahexaenoate; RvD3; resolvin D3; MetaCyc CPD66-81; reaction: H2O + 4(5)-epoxy-17S-hydroxy-docosahexaenoate <=> (4S,5Z,7E,9E,13Z,15E,17S,19Z)-4,11,17-trihydroxydocosa-5,7,9,13,15,19-hexaenoate (rxn44796)
cyclo(Glu-Gly) (cpd35155): formula C7H9N2O4, charge -1, mass 185.159; SMILES O=C([O-])CC[C@@H]1NC(=O)CNC1=O; InChIKey WFLSPLQAZRBQJX-BYPYZUCNSA-M; synonyms cyclo(Gly-Glu); cyclo(L-glutamyl-glycyl); cyclo(glycyl-L-glutamyl); MetaCyc CPD-20411
3-hydroxy-gamma-carotene (cpd35156): formula C40H56O, charge 0, mass 552.882; SMILES CC(C)=CCC/C(C)=C/C=C/C(C)=C/C=C/C(C)=C/C=C/C=C(C)/C=C/C=C(C)/C=C/C1=C(C)CC(O)CC1(C)C; InChIKey ABTRFGSPYXCGMR-HNNISBQLSA-N; MetaCyc CPD-21184
1-(4-hydroxy-3-methoxyphenyl)propan-1-one (cpd35161): formula C10H12O3, charge 0, mass 180.203; SMILES CCC(=O)c1ccc(O)c(OC)c1; InChIKey FBGXENQFSMMBNY-UHFFFAOYSA-N; synonyms 1-propiovanillone; 3-methoxy-4-hydroxypropiophenone; propioguaiacone; MetaCyc CPD-21080